ADIPOQ: pathway-derived functional interactions
Reactome functional interaction network. Organism: Homo sapiens.

ADIPOQ is acted on by [expression control] CEBPA, FOXA1, SP1.
ADIPOQ is functionally linked, without direction, to [same complex, shared input] ADIPOR1, ADIPOR2.